zinc nitrate
Mus musculus, Comparative Toxicogenomics Database, MeSH C042103

Zinc nitrate results in increased expression of mRNA:
- Ccl2, Cxcl1, Il6, Tnf (PMID 23352990)

Interactions in context:
- MYD88 mutant form inhibits the reaction [zinc nitrate results in increased expression of CCL2 mRNA] (PMID 23352990)
- MYD88 mutant form inhibits the reaction [zinc nitrate results in increased expression of CXCL1 mRNA] (PMID 23352990)
- MYD88 mutant form inhibits the reaction [zinc nitrate results in increased expression of IL6 mRNA] (PMID 23352990)
- MYD88 mutant form inhibits the reaction [zinc nitrate results in increased expression of TNF mRNA] (PMID 23352990)
